Text mining of the figure suggests these Homo sapiens genes: TYK2, JAK1, STAT1, STAT2, TLR3, TRAF3, TRAF6, MAVS, IRF3, JUN, FOS, RNASEL, RNASE1, CXCL10

Caption: Beneficial effects of immunobiotic bifidobacteria on the innate immune response against rotavirus in intestinal epithelial cells (IECs). Rotavirus double-strand genomic RNA activates toll-like receptor 3 (TLR3), retinoic acid-inducible gene-I (RIG-I), and melanoma differentiation-associated gene-5 (MDA-5), which are pattern recognition receptors (PRRs) expressed in IECs. Cellular signaling cascades mediated by interferon (IFN) regulatory factor-3 (IRF3) upregulate the expression of type I (IFN-α, IFN-β), and type III (IFNλ1, IFNλ2/3) IFN, which in turn induces the synthesis of IFN-stimulated genes with antiviral activities (MxA, Mx1, RNase L, OAS, PKR). Antiviral PRRs also activate nuclear factor κB (NF-κB) pathway and induce the secretion of proinflammatory cytokines and chemokines (IL-6, MCP-1, CXCL10). Preventive treatment of IECs with Bifidobacterium infantis MCC12 or Bifidobacterium breve MCC1274 reduce the expression of A20, increase the activation of IRF3, improve the production of the antiviral factors IFN-α, IFN-β, MxA, and RNase L, and differentially regulate the expression of IL-6, MCP-1, and CXCL10.
Paper: Intestinal Innate Antiviral Immunity and Immunobiotics: Beneficial Effects against Rotavirus Infection. Julio Villena, et al. Front Immunol. 2016;7:563. PMC5136547, F4
Pathway figure: Beneficial effects of immunobiotic bifidobacteria on the innate immune response against rotavirus in intestinal epithelial cells (IECs)
